salicylate degradation IV (MetaCyc pathway; reactions matched in BKMS-react)

- gentisate 1,2-dioxygenase (EC 1.13.11.4); 5-aminosalicylate 1,2-dioxygenase (EC 1.13.11.86): 2,5-dihydroxybenzoate + O2 = maleylpyruvate
   note: natural substrates
   ids: KEGG R02656; MetaCyc GENTISATE-12-DIOXYGENASE-RXN; SABIO-RK 2552; BRENDA BR36757
- salicylate-[aryl-carrier protein] ligase (EC 6.2.1.61); salicylate-CoA ligase (EC 6.2.1.65); 2,3-dihydroxybenzoate-[aryl-carrier protein] ligase (EC 6.2.1.71) [Escherichia coli K-12 entE; Bacillus subtilis subsp. subtilis str. 168 dhbE]; no enzyme assigned: ATP + salicylate = diphosphate + (2-hydroxybenzoyl)adenylate
   note: natural substrates
   ids: MetaCyc RXN-11113; BRENDA BR53008,BR53122
- salicylate-CoA ligase (EC 6.2.1.65); no enzyme assigned: (2-hydroxybenzoyl)adenylate + CoA = AMP + 2-hydroxybenzoyl-CoA
   note: natural substrates
   ids: MetaCyc RXN-11739; BRENDA BR53123
- salicyloyl-CoA 5-hydroxylase (EC 1.14.13.209): 2-hydroxybenzoyl-CoA + NADH + H+ + O2 = gentisyl-CoA + NAD+ + H2O
   note: natural substrates
   ids: MetaCyc RXN-11740; BRENDA BR51496
- 4-hydroxybenzoyl-CoA thioesterase (EC 3.1.2.23); no enzyme assigned: gentisyl-CoA + H2O = gentisate + coenzyme A + H+
   note: natural substrates
   ids: MetaCyc RXN-11741; SABIO-RK 12794
Gene names in square brackets are Swiss-Prot proteins with that EC number.